Organism: Mus musculus
Source: TRRUST v2
Content: regulatory links found by sentence-based text mining and checked by hand

Repressed targets (1):
- Trp53 (transformation related protein 53): PMID 19380588

Transcription factor: Zbtb2 (zinc finger and BTB domain containing 2)
